PTBP1 (Homo sapiens): relations recorded in Comparative Toxicogenomics Database
Pathway Commons computed the links between genes from records about chemicals. Many just mean that two genes share a chemical or a treatment in the cited papers.

PTBP1 has its expression controlled by FGF2 [PMID 37664457]; NAT10 [PMID 35877022]; NOG [PMID 27188386].
PTBP1 has its state changed by FLOT1 [PMID 22669515, 25895662]; FLOT2 [PMID 22669515, 25895662]; OGA.
PTBP1 is affected by 17beta-estradiol [PMID 19167446]; 2-methylcholine [PMID 21179406]; 3',5'-cyclic UMP; AM-251 [PMID 16500647]; Arsenic [PMID 21291286]; CGP 52608 [PMID 28238834]; Copper [PMID 20971185]; Enterolactone [PMID 19167446]; FR900359 [PMID 37730182]; acrolein [PMID 32845096]; benzo[a]pyrene diol epoxide I [PMID 19150397, 20018196, 20382639]; bisphenol A [PMID 29275510, 31675489, 37567409]; bortezomib [PMID 20977926]; cisplatin [PMID 27594783]; cobalt dichloride [PMID 19320972]; coumarin [PMID 35688186]; coumestrol [PMID 19167446]; diallyl trisulfide [PMID 34995734]; diazinon [PMID 22964155]; dicrotophos [PMID 28302478]; dorsomorphin [PMID 27188386]; enzyme inhibitor [PMID 23301498]; ivermectin [PMID 32959892]; lead(0) [PMID 28903495]; methotrexate [PMID 24449571].
PTBP1 is affected by ozone [PMID 32845096]; quercetin [PMID 21632981]; ribonucleotide; silicon dioxide [PMID 25895662]; testosterone enanthate [PMID 17440010]; urethane [PMID 28818685]; valproic acid [PMID 23179753, 26272509, 27188386, 29154799].
PTBP1 is in a complex with RORA.